# LexA - Planctomycetes

Organism: Planctomycetes
Source: RegPrecise 3
Regulator type: Transcription factor
Regulation mode: repressor
Genomes: Gemmata obscuriglobus UQM 2246 (1 genes); Pirellula sp. 1 (2 genes); Blastopirellula marina DSM 3645 (3 genes); Planctomyces maris DSM 8797 (2 genes); Pirellula staleyi DSM 6068 (1 genes)
Most common sites: CGCGAAATGCTATCGCG, CTCAAACTGAGTTCGGG, GCCGAACTCACTTCGGT, CCCAAACTCCTTTCGGG, TTCGACGTGATGTCGGG, CGCGAAAAAATTTTGGG

Regulated gene orthologs, most conserved first:
- recA (Recombinase A): 3 of 5 genomes (RB11863, DSM3645_17620, PM8797T_17684)
- lexA (SOS-response repressor and protease LexA (EC 3.4.21.88)): 2 of 5 genomes (GobsU_010100039258, PM8797T_01334)
- dnaX (DNA polymerase III subunits gamma and tau (EC 2.7.7.7)): 2 of 5 genomes (RB6494, Psta_2525)
- hsdR (Type I restriction-modification system, restriction subunit R (EC 3.1.21.3)): 1 of 5 genomes (DSM3645_05635)
- recO (DNA recombination and repair protein RecO): 1 of 5 genomes (DSM3645_07700)

Biological process: SOS response
Effector: DNA damage
Regulator family: LexA
